HSPA1A (Homo sapiens): relations recorded in Comparative Toxicogenomics Database (part 1 of 2)
This database curates links between chemicals and genes. Its gene-to-gene pairs are inferred by rule, often only because both genes are linked to the same chemical, so the cited papers may not show a direct effect.

HSPA1A catalyses a step that precedes the step catalysed by CYP1A1 [PMID 19879933, 31730894, 32227843]; CYP1B1 [PMID 19879933, 31730894]; CYP3A4 [PMID 2509067, 31730894]; TP53 [PMID 29471073, 31730894].
HSPA1A changes the state of ABCA8 [PMID 25435355, 31730894]; ABCB11 [PMID 25435355, 31730894]; ABI3 [PMID 25435355, 31730894]; ABLIM1 [PMID 25435355, 31730894]; ADAMTS13 [PMID 25435355, 31730894]; ADAMTS16 [PMID 25435355, 31730894]; ADAMTS4 [PMID 25435355, 31730894]; ADCYAP1R1 [PMID 25435355, 31730894]; ADGRE2 [PMID 25435355, 31730894]; ADGRF3 [PMID 25435355, 31730894]; ADGRG5 [PMID 25435355, 31730894]; ADGRV1 [PMID 25435355, 31730894]; ADH1C [PMID 25435355, 31730894]; ADRA1B [PMID 25435355, 31730894]; ADRB2 [PMID 22167199, 31730894]; AFF2 [PMID 25435355, 31730894]; AGAP3 [PMID 25435355, 31730894]; AHCTF1 [PMID 25435355, 31730894]; AHNAK [PMID 25435355, 31730894]; AHR [PMID 1846074, 2833345, 3024361, 3040233, 6322977, 6329540 and 54 more]; AKT1 [PMID 30600586]; ALB [PMID 16404478, 31730894]; ALPK1 [PMID 25435355, 31730894]; ALPK2 [PMID 25435355, 31730894]; ALX3 [PMID 25435355, 31730894].
HSPA1A changes the state of AMER1 [PMID 25435355, 31730894]; AMPD3 [PMID 25435355, 31730894]; ANK1 [PMID 25435355, 31730894]; ANKEF1 [PMID 25435355, 31730894]; ANKRD13B [PMID 25435355, 31730894]; ANKUB1 [PMID 25435355, 31730894]; ANO4 [PMID 25435355, 31730894]; AOX1 [PMID 25435355, 31730894]; AP4E1 [PMID 25435355, 31730894]; AP5Z1 [PMID 25435355, 31730894]; AQP6 [PMID 25435355, 31730894]; AQP7 [PMID 25435355, 31730894]; AR [PMID 10771140, 15589981, 24055644, 31730894]; ARHGAP21 [PMID 25435355, 31730894]; ARHGAP32 [PMID 25435355, 31730894]; ARHGAP39 [PMID 25435355, 31730894]; ARHGAP9 [PMID 25435355, 31730894]; ARID2 [PMID 25435355, 31730894]; ARID3C [PMID 25435355, 31730894]; ARNT [PMID 16972788, 20228066, 21507987, 31730894]; ARSA [PMID 25435355, 31730894]; ARSL [PMID 25435355, 31730894]; ASAH1 [PMID 25435355, 31730894]; ASAP2 [PMID 25435355, 31730894]; ASB1 [PMID 25435355, 31730894].
HSPA1A changes the state of ASPH [PMID 25435355, 31730894]; ASPRV1 [PMID 25435355, 31730894]; ATP10D [PMID 25435355, 31730894]; ATP13A1 [PMID 25435355, 31730894]; ATP8B3 [PMID 25435355, 31730894]; BAHD1 [PMID 25435355, 31730894]; BAIAP2L2 [PMID 25435355, 31730894]; BBS4 [PMID 25435355, 31730894]; BCORL1 [PMID 25435355, 31730894]; BICRAL [PMID 25435355, 31730894]; BID [PMID 12393170, 27329536, 31730894]; BIRC6 [PMID 25435355, 31730894]; BLTP2 [PMID 25435355, 31730894]; BRCA1 [PMID 21507987, 31730894]; BTK [PMID 25435355, 31730894]; BTNL9 [PMID 25435355, 31730894]; C3 [PMID 25435355, 31730894]; C5AR1 [PMID 25435355, 31730894]; CACNA1A [PMID 25435355, 31730894]; CACNA1E [PMID 25435355, 31730894]; CACNA1S [PMID 25435355, 31730894]; CACNG4 [PMID 25435355, 31730894]; CAD [PMID 25435355, 31730894]; CAMK2B [PMID 25435355, 31730894]; CAMSAP1 [PMID 25435355, 31730894].
HSPA1A changes the state of CAND1 [PMID 25435355, 31730894]; CARD11 [PMID 25435355, 31730894]; CASP1 [PMID 30726812, 31730894]; CASP3 [PMID 16041517, 24954032, 30659931, 31568845, 31730894, 32061149 and 3 more]; CASP8 [PMID 16041517, 22951985, 31730894]; CASP9 [PMID 16041517, 30659931, 31730894, 34597721]; CCDC102A [PMID 25435355, 31730894]; CCDC168 [PMID 25435355, 31730894]; CCDC180 [PMID 25435355, 31730894]; CCL1 [PMID 16679317, 31730894]; CCND1 [PMID 15753396]; CCR1 [PMID 25435355, 31730894]; CD44 [PMID 20097212, 31730894]; CD59 [PMID 17045307, 31730894]; CDH15 [PMID 25435355, 31730894]; CDHR3 [PMID 25435355, 31730894]; CDKN2A [PMID 25435355, 31730894]; CDYL [PMID 25435355, 31730894]; CELF2 [PMID 25435355, 31730894]; CELF5 [PMID 25435355, 31730894]; CELSR1 [PMID 25435355, 31730894]; CFAP43 [PMID 25435355, 31730894]; CFAP46 [PMID 25435355, 31730894]; CFAP61 [PMID 25435355, 31730894]; CFAP91 [PMID 25435355, 31730894].
HSPA1A changes the state of CFHR1 [PMID 25435355, 31730894]; CFP [PMID 25435355, 31730894]; CGB3 [PMID 24361490, 31730894]; CGB5 [PMID 24361490, 31730894]; CGB8 [PMID 24361490, 31730894]; CHRNA9 [PMID 25435355, 31730894]; CHRNB3 [PMID 25435355, 31730894]; CHSY3 [PMID 25435355, 31730894]; CILP2 [PMID 25435355, 31730894]; CITED1 [PMID 25435355, 31730894]; CLCA2 [PMID 25435355, 31730894]; CLEC2A [PMID 25435355, 31730894]; CLSPN [PMID 25435355, 31730894]; CNR2 [PMID 25435355, 31730894]; CNTNAP5 [PMID 25435355, 31730894]; COL12A1 [PMID 25435355, 31730894]; COL5A3 [PMID 25435355, 31730894]; CPAMD8 [PMID 25435355, 31730894]; CPNE6 [PMID 25435355, 31730894]; CPZ [PMID 25435355, 31730894]; CRISP3 [PMID 25435355, 31730894]; CROCC [PMID 25435355, 31730894]; CSMD1 [PMID 25435355, 31730894]; CSMD2 [PMID 25435355, 31730894]; CSMD3 [PMID 25435355, 31730894].
HSPA1A changes the state of CTCFL [PMID 25435355, 31730894]; CTNNA2 [PMID 25435355, 31730894]; CXCL8 [PMID 22404339, 29787794, 31730894]; CYP1A1 [PMID 10496959, 10822009, 11339718, 12371477, 15056799, 16972788 and 24 more]; CYP21A2 [PMID 25435355, 31730894]; CYP24A1 [PMID 19244278, 31730894]; CYP2B6 [PMID 25435355, 31730894]; CYP2E1 [PMID 25435355, 31730894]; CYP8B1 [PMID 25435355, 31730894]; DACT2 [PMID 25435355, 31730894]; DDN [PMID 25435355, 31730894]; DDX23 [PMID 25435355, 31730894]; DENND5B [PMID 25435355, 31730894]; DEPDC5 [PMID 25435355, 31730894]; DIAPH2 [PMID 25435355, 31730894]; DIPK2B [PMID 25435355, 31730894]; DISP1 [PMID 25435355, 31730894]; DLGAP1 [PMID 25435355, 31730894]; DLL1 [PMID 25435355, 31730894]; DMRTB1 [PMID 25435355, 31730894]; DNAH2 [PMID 25435355, 31730894]; DNAH7 [PMID 25435355, 31730894]; DNAH8 [PMID 25435355, 31730894]; DNAH9 [PMID 25435355, 31730894]; DNAJC5 [PMID 25435355, 31730894].
HSPA1A changes the state of DNMT3B [PMID 25435355, 31730894]; DOP1B [PMID 25435355, 31730894]; DPM1 [PMID 25435355, 31730894]; DPP9 [PMID 25435355, 31730894]; DSG4 [PMID 25435355, 31730894]; DSN1 [PMID 25435355, 31730894]; DUOX2 [PMID 25435355, 31730894]; DUSP11 [PMID 25435355, 31730894]; DYNC2I1 [PMID 25435355, 31730894]; DYRK1A [PMID 25435355, 31730894]; EIF3B [PMID 25435355, 31730894]; EIF4G1 [PMID 25435355, 31730894]; ELAPOR2 [PMID 25435355, 31730894]; ELK1 [PMID 25435355, 31730894]; ELMOD2 [PMID 25435355, 31730894]; ELP1 [PMID 25435355, 31730894]; ELP6 [PMID 25435355, 31730894]; EMP2 [PMID 25435355, 31730894]; EPHB2 [PMID 25435355, 31730894]; EPS8L2 [PMID 25435355, 31730894]; ERCC5 [PMID 25435355, 31730894]; ERLIN1 [PMID 25435355, 31730894]; ESR1 [PMID 15253042, 16972788, 26149760, 28009930, 29152682, 31730894]; ETS2 [PMID 25435355, 31730894]; ETV3 [PMID 25435355, 31730894].
HSPA1A changes the state of ETV6 [PMID 25435355, 31730894]; EVC2 [PMID 25435355, 31730894]; EVPL [PMID 25435355, 31730894]; F13B [PMID 25435355, 31730894]; F8 [PMID 25435355, 31730894]; FABP1 [PMID 25435355, 31730894]; FADD [PMID 34523043]; FAM171A1 [PMID 25435355, 31730894]; FAM228B [PMID 25435355, 31730894]; FANCA [PMID 25435355, 31730894]; FARP1 [PMID 25435355, 31730894]; FASLG [PMID 22951985, 31730894]; FBXL4 [PMID 25435355, 31730894]; FCER2 [PMID 25435355, 31730894]; FGD5 [PMID 25435355, 31730894]; FGFR1 [PMID 25435355, 31730894]; FLAD1 [PMID 25435355, 31730894]; FLG [PMID 25435355, 31730894]; FLNC [PMID 25435355, 31730894]; FREM1 [PMID 25435355, 31730894]; FREM2 [PMID 25435355, 31730894]; FREM3 [PMID 25435355, 31730894]; FRMPD4 [PMID 25435355, 31730894]; FUT10 [PMID 25435355, 31730894]; FUT2 [PMID 25435355, 31730894].
HSPA1A changes the state of GAPDH [PMID 34523043]; GAS6 [PMID 25435355, 31730894]; GATA4 [PMID 25435355, 31730894]; GBP4 [PMID 25435355, 31730894]; GDPD2 [PMID 25435355, 31730894]; GNB4 [PMID 25435355, 31730894]; GOLIM4 [PMID 25435355, 31730894]; GOLM2 [PMID 25435355, 31730894]; GPAT3 [PMID 25435355, 31730894]; GPR149 [PMID 25435355, 31730894]; GPR179 [PMID 25435355, 31730894]; GREB1L [PMID 25435355, 31730894]; GRHL3 [PMID 25435355, 31730894]; GRIK3 [PMID 25435355, 31730894]; GTF3C1 [PMID 25435355, 31730894]; GTF3C2 [PMID 25435355, 31730894]; GUCY1A1 [PMID 25435355, 31730894]; HAO1 [PMID 25435355, 31730894]; HARBI1 [PMID 25435355, 31730894]; HBG1 [PMID 25435355, 31730894]; HCAR2 [PMID 25435355, 31730894]; HCK [PMID 25435355, 31730894]; HCN1 [PMID 25435355, 31730894]; HECW1 [PMID 25435355, 31730894]; HERC1 [PMID 25435355, 31730894].
HSPA1A changes the state of HIF1A [PMID 20228066, 31730894]; HNRNPA0 [PMID 25435355, 31730894]; HNRNPCL2 [PMID 25435355, 31730894]; HPRT1 [PMID 31730894]; HSD3B1 [PMID 25435355, 31730894]; HSF1 [PMID 11095969, 11747420, 19229036, 19914676, 22496356, 23349863]; HSP90AB1 [PMID 25435355, 31730894]; HTR1D [PMID 25435355, 31730894]; HTR3E [PMID 25435355, 31730894]; HUWE1 [PMID 25435355, 31730894]; HYKK [PMID 25435355, 31730894]; IDH3A [PMID 25435355, 31730894]; IFNA7 [PMID 25435355, 31730894]; IGFN1 [PMID 25435355, 31730894]; IKBKE [PMID 25435355, 31730894]; IL10RA [PMID 25435355, 31730894]; IL11 [PMID 16002475, 31730894]; IL18R1 [PMID 25435355, 31730894]; IL1B [PMID 20655936, 21447443, 31730894]; IL21 [PMID 25435355, 31730894]; IL6 [PMID 16002475, 22404339, 29787794, 31730894, 31748929]; ILRUN [PMID 25435355, 31730894]; INF2 [PMID 25435355, 31730894]; INHA [PMID 25435355, 31730894]; INPP1 [PMID 25435355, 31730894].
HSPA1A changes the state of INSR [PMID 25435355, 31730894]; ISLR2 [PMID 25435355, 31730894]; ITGAV [PMID 20876236, 31730894]; ITGB3 [PMID 20876236, 31730894]; KALRN [PMID 25435355, 31730894]; KAT6B [PMID 25435355, 31730894]; KCNAB1 [PMID 25435355, 31730894]; KCNH7 [PMID 25435355, 31730894]; KCNN2 [PMID 25435355, 31730894]; KCTD15 [PMID 25435355, 31730894]; KDM1A [PMID 26149760, 31730894]; KIAA0319L [PMID 25435355, 31730894]; KIAA1210 [PMID 25435355, 31730894]; KIF12 [PMID 25435355, 31730894]; KLHL32 [PMID 25435355, 31730894]; KLHL4 [PMID 25435355, 31730894]; KLK12 [PMID 25435355, 31730894]; KMT2D [PMID 25435355, 31730894]; KRT38 [PMID 25435355, 31730894]; KRT5 [PMID 25435355, 31730894]; KRTAP8-1 [PMID 25435355, 31730894]; LCP1 [PMID 25435355, 31730894]; LDHA [PMID 25435355, 31730894]; LEFTY2 [PMID 25435355, 31730894]; LHCGR [PMID 25435355, 31730894].
HSPA1A changes the state of LINC02908 [PMID 25435355, 31730894]; LMNB2 [PMID 25435355, 31730894]; LPAR1 [PMID 25435355, 31730894]; LPP [PMID 25435355, 31730894]; LRRC55 [PMID 25435355, 31730894]; LTBP1 [PMID 25435355, 31730894]; MAB21L3 [PMID 25435355, 31730894]; MAGEA1 [PMID 25435355, 31730894]; MAGI2 [PMID 25435355, 31730894]; MAN1A2 [PMID 25435355, 31730894]; MAN2B2 [PMID 25435355, 31730894]; MAPT [PMID 21715663]; MDM2 [PMID 15625077, 31730894]; MED12 [PMID 25435355, 31730894]; MERTK [PMID 25435355, 31730894]; MFSD6L [PMID 25435355, 31730894]; MFSD9 [PMID 25435355, 31730894]; MIOX [PMID 25435355, 31730894]; MLKL [PMID 25435355, 31730894]; MLXIP [PMID 25435355, 31730894]; MMP19 [PMID 25435355, 31730894]; MMP26 [PMID 25435355, 31730894]; MMP27 [PMID 25435355, 31730894]; MOCS1 [PMID 25435355, 31730894]; MOG [PMID 25435355, 31730894].
HSPA1A changes the state of MPO [PMID 25435355, 31730894]; MRNIP [PMID 25435355, 31730894]; MROH2B [PMID 25435355, 31730894]; MTA1 [PMID 25435355, 31730894]; MTR [PMID 25435355, 31730894]; MUC16 [PMID 25435355, 31730894]; MUC17 [PMID 25435355, 31730894]; MUC4 [PMID 25435355, 31730894]; MUCL3 [PMID 25435355, 31730894]; MXRA5 [PMID 25435355, 31730894]; MYBL2 [PMID 25435355, 31730894]; MYH2 [PMID 25435355, 31730894]; MYH6 [PMID 25435355, 31730894]; MYLK3 [PMID 25435355, 31730894]; MYOG [PMID 25435355, 31730894]; MYOM2 [PMID 25435355, 31730894]; NBPF3 [PMID 25435355, 31730894]; NCEH1 [PMID 25435355, 31730894]; NCF1 [PMID 19559082, 31730894]; NEK7 [PMID 25435355, 31730894]; NELL1 [PMID 25435355, 31730894]; NEURL4 [PMID 25435355, 31730894]; NFAT5 [PMID 25435355, 31730894]; NFE2L2 [PMID 21507987, 31730894]; NGEF [PMID 25435355, 31730894].
HSPA1A changes the state of NHS [PMID 25435355, 31730894]; NIBAN3 [PMID 25435355, 31730894]; NKRF [PMID 25435355, 31730894]; NLGN1 [PMID 25435355, 31730894]; NMBR [PMID 25435355, 31730894]; NMUR2 [PMID 25435355, 31730894]; NOP14 [PMID 25435355, 31730894]; NPC1L1 [PMID 25435355, 31730894]; NPTN [PMID 25435355, 31730894]; NPTX1 [PMID 25435355, 31730894]; NR1I2 [PMID 23845848, 31730894]; NR2E3 [PMID 26149760, 31730894]; NRK [PMID 25435355, 31730894]; NSD3 [PMID 25435355, 31730894]; NTAQ1 [PMID 25435355, 31730894]; NUDT19 [PMID 25435355, 31730894]; NUGGC [PMID 25435355, 31730894]; NUP210L [PMID 25435355, 31730894]; NUP88 [PMID 25435355, 31730894]; NXF3 [PMID 25435355, 31730894]; NXPH4 [PMID 25435355, 31730894]; OLFML1 [PMID 25435355, 31730894]; OPN1LW [PMID 25435355, 31730894]; OR10Q1 [PMID 25435355, 31730894]; OR2M3 [PMID 25435355, 31730894].
HSPA1A changes the state of OR3A1 [PMID 25435355, 31730894]; OR4A47 [PMID 25435355, 31730894]; OR4A5 [PMID 25435355, 31730894]; OR4D1 [PMID 25435355, 31730894]; OR5AK2 [PMID 25435355, 31730894]; OR6C75 [PMID 25435355, 31730894]; OR6T1 [PMID 25435355, 31730894]; OR9Q2 [PMID 25435355, 31730894]; OTOA [PMID 25435355, 31730894]; OTOF [PMID 25435355, 31730894]; OTUB1 [PMID 25435355, 31730894]; PABPC4L [PMID 25435355, 31730894]; PALM3 [PMID 25435355, 31730894]; PAMR1 [PMID 25435355, 31730894]; PAPPA [PMID 25435355, 31730894]; PARP1 [PMID 19041363, 20840854, 24685774, 31730894, 32061149, 32802178]; PATL2 [PMID 25435355, 31730894]; PCDH19 [PMID 25435355, 31730894]; PCDHB1 [PMID 25435355, 31730894]; PCDHB10 [PMID 25435355, 31730894]; PCDHB6 [PMID 25435355, 31730894]; PCDHGA1 [PMID 25435355, 31730894]; PCK1 [PMID 25435355, 31730894]; PCM1 [PMID 25435355, 31730894]; PCNX1 [PMID 25435355, 31730894].
HSPA1A changes the state of PCSK5 [PMID 25435355, 31730894]; PCSK7 [PMID 25435355, 31730894]; PDGFB [PMID 25896968, 31730894]; PEAR1 [PMID 25435355, 31730894]; PEBP4 [PMID 25435355, 31730894]; PEX5 [PMID 25435355, 31730894]; PGK1 [PMID 25435355, 31730894]; PGM2 [PMID 25435355, 31730894]; PHACTR1 [PMID 25435355, 31730894]; PHAF1 [PMID 25435355, 31730894]; PHF8 [PMID 25435355, 31730894]; PIGA [PMID 20202993, 22052432, 24105957, 28111842, 28461126, 31730894]; PIK3CG [PMID 25435355, 31730894]; PIWIL4 [PMID 25435355, 31730894]; PKD1 [PMID 25435355, 31730894]; PKD1L1 [PMID 25435355, 31730894]; PKDREJ [PMID 25435355, 31730894]; PKHD1 [PMID 25435355, 31730894]; PKM [PMID 25435355, 31730894]; PLCD4 [PMID 25435355, 31730894]; PLCG1 [PMID 25435355, 31730894]; PLD5 [PMID 25435355, 31730894]; PLS3 [PMID 25435355, 31730894]; PLXNA3 [PMID 25435355, 31730894]; PLXNA4 [PMID 25435355, 31730894].
HSPA1A changes the state of PLXND1 [PMID 25435355, 31730894]; PMFBP1 [PMID 25435355, 31730894]; PML [PMID 25435355, 31730894]; PODXL [PMID 25435355, 31730894]; POLG [PMID 25435355, 31730894]; POU5F2 [PMID 25435355, 31730894]; PPEF1 [PMID 25435355, 31730894]; PPP1R12C [PMID 25435355, 31730894]; PRAG1 [PMID 25435355, 31730894]; PRDM12 [PMID 25435355, 31730894]; PRICKLE2 [PMID 25435355, 31730894]; PRKACB [PMID 25435355, 31730894]; PRPF19 [PMID 25435355, 31730894]; PRPF3 [PMID 25435355, 31730894]; PRR21 [PMID 25435355, 31730894]; PRRC2B [PMID 25435355, 31730894]; PTGER3 [PMID 25435355, 31730894]; PTH2R [PMID 25435355, 31730894]; PTK2 [PMID 19041363, 19874837, 20624995, 22051199, 23318731, 24685774 and 3 more]; PTPDC1 [PMID 25435355, 31730894]; PTPRM [PMID 25435355, 31730894]; PTPRT [PMID 25435355, 31730894]; R3HDML [PMID 25435355, 31730894]; RAB1A [PMID 25435355, 31730894]; RAP1GAP2 [PMID 25435355, 31730894].
HSPA1A changes the state of RASSF2 [PMID 25435355, 31730894]; RBM28 [PMID 25435355, 31730894]; RBMS3 [PMID 25435355, 31730894]; RBPJL [PMID 25435355, 31730894]; RFX4 [PMID 25435355, 31730894]; RGL4 [PMID 25435355, 31730894]; RGN [PMID 25435355, 31730894]; RHEX [PMID 25435355, 31730894]; RHOBTB1 [PMID 25435355, 31730894]; RHOBTB3 [PMID 25435355, 31730894]; RIMS1 [PMID 25435355, 31730894]; RIN3 [PMID 25435355, 31730894]; RNF122 [PMID 25435355, 31730894]; ROBO3 [PMID 25435355, 31730894]; ROBO4 [PMID 25435355, 31730894]; RPL13A [PMID 25435355, 31730894]; RPRD1A [PMID 25435355, 31730894]; RPS6KA2 [PMID 25435355, 31730894]; RRAD [PMID 25435355, 31730894]; RREB1 [PMID 25435355, 31730894]; RSPO3 [PMID 25435355, 31730894]; RXRA [PMID 19244278, 31730894]; RYR2 [PMID 25435355, 31730894]; RYR3 [PMID 25435355, 31730894]; SAMD4A [PMID 25435355, 31730894].
HSPA1A changes the state of SCHIP1 [PMID 25435355, 31730894]; SCN2B [PMID 25435355, 31730894]; SDK1 [PMID 25435355, 31730894]; SEPTIN11 [PMID 25435355, 31730894]; SERPINA12 [PMID 25435355, 31730894]; SERPINB12 [PMID 25435355, 31730894]; SETBP1 [PMID 25435355, 31730894]; SFN [PMID 25435355, 31730894]; SHKBP1 [PMID 25435355, 31730894]; SIGLECL1 [PMID 25435355, 31730894]; SIN3A [PMID 26149760, 31730894]; SKAP1 [PMID 25435355, 31730894]; SLC10A4 [PMID 25435355, 31730894]; SLC13A4 [PMID 25435355, 31730894]; SLC15A3 [PMID 25435355, 31730894]; SLC17A1 [PMID 25435355, 31730894]; SLC17A4 [PMID 25435355, 31730894]; SLC22A2 [PMID 25435355, 31730894]; SLC24A4 [PMID 25435355, 31730894]; SLC25A31 [PMID 25435355, 31730894]; SLC26A3 [PMID 25435355, 31730894]; SLC26A7 [PMID 25435355, 31730894]; SLC38A5 [PMID 25435355, 31730894]; SLC44A5 [PMID 25435355, 31730894]; SLC6A18 [PMID 25435355, 31730894].
HSPA1A changes the state of SLCO1C1 [PMID 25435355, 31730894]; SLITRK5 [PMID 25435355, 31730894]; SMARCA1 [PMID 25435355, 31730894]; SMYD4 [PMID 25435355, 31730894]; SNAI1 [PMID 25435355, 31730894]; SNX20 [PMID 25435355, 31730894]; SOCS3 [PMID 31730894, 31748929]; SORBS2 [PMID 25435355, 31730894]; SOWAHB [PMID 25435355, 31730894]; SPAG16 [PMID 25435355, 31730894]; SPATA31G1 [PMID 25435355, 31730894]; SPG7 [PMID 25435355, 31730894]; SPINK5 [PMID 25435355, 31730894]; SPTA1 [PMID 25435355, 31730894]; SPTB [PMID 25435355, 31730894]; SREBF1 [PMID 25435355, 31730894]; SSPOP [PMID 25435355, 31730894]; STAG3 [PMID 25435355, 31730894]; STAT3 [PMID 31730894, 31748929]; STON1 [PMID 25435355, 31730894]; STRA8 [PMID 25435355, 31730894]; SUV39H1 [PMID 31730894, 32062438]; SYNGR4 [PMID 25435355, 31730894]; TAF1 [PMID 25435355, 31730894]; TAFA2 [PMID 25435355, 31730894].